Pyruvate decarboxylase isozyme 3 (PDC6, YGR087C, UniProt P26263)

Organism: Saccharomyces cerevisiae S288C
EC: 4.1.1.-, 4.1.1.43, 4.1.1.72, 4.1.1.74
Location: Cytoplasm
General function: Involved in magnesium ion binding
Specific function: Minor of three pyruvate decarboxylases (PDC1, PDC5, PDC6) implicated in the nonoxidative conversion of pyruvate to acetaldehyde and carbon dioxide during alcoholic fermentation. Most of the produced acetaldehyde is subsequently reduced to ethanol, but some is required for cytosolic acetyl-CoA production for biosynthetic pathways. The enzyme is also one of five 2-oxo acid decarboxylases (PDC1, PDC5, PDC6, ARO10, and THI3) able to decarboxylate more complex 2-oxo acids (alpha-keto-acids) than pyruvate, which seem mainly involved in amino acid catabolism. Here the enzyme catalyzes the decarboxylation of amino acids, which, in a first step, have been transaminated to the corresponding 2-oxo acids. In a third step, the resulting aldehydes are reduced to alcohols, collectively referred to as fusel oils or alcohols. Its preferred substrates are the transaminated amino acids valine, isoleucine, phenylalanine, and tryptophan, whereas leucine is no substrate. In a side-reaction the carbanionic intermediate (or active aldehyde) generated by decarboxylation or by activation of an aldehyde can react with an aldehyde via condensation (or carboligation) yielding a 2-hydroxy ketone, collectively called acyloins. The expression level of this protein in the presence of fermentable carbon sources is so low that it can not compensate for the other two pyruvate decarboxylases to sustain fermentation

Pathways
Ethanol fermentation (PW002448); Isoleucine degradation (PW002491); Phenylalanine metabolism (PW002437); Pyruvate metabolism (PW002447); Tryptophan metabolism (PW002442); Glycolysis / Gluconeogenesis (ec00010); Phenylalanine metabolism (ec00360); Pyruvate metabolism (ec00620); Tryptophan metabolism (ec00380); Tyrosine metabolism (ec00350)

Metabolites
Acetaldehyde; (S)-2-Aceto-2-hydroxybutanoic acid; 2-Ketobutyric acid; Phenylacetaldehyde; (S)-3-methyl-2-oxovaleric acid; 3-(indol-3-yl)pyruvic acid; Pyruvic acid; (S)-2-Acetolactate; Indoleacetaldehyde; Alpha-Ketoisovaleric acid; (R)-Acetoin; isobutyraldehyde; 2-Methylbutanal; keto-phenylpyruvic acid; hydron; Carbon dioxide; (4-hydroxyphenyl)pyruvic acid; 3-(indol-3-yl)pyruvate; 4-Hydroxyphenylacetaldehyde

Gene Ontology
Function: carboxy-lyase activity; binding; ion binding; cation binding; metal ion binding; vitamin binding; magnesium ion binding; thiamin pyrophosphate binding; catalytic activity; transferase activity; lyase activity; carbon-carbon lyase activity

References
PMID 1744053, PMID 9169869, PMID 9341119, PMID 9748245, PMID 10234824, PMID 10753893, PMID 11141278, PMID 12499363, PMID 12902239, PMID 9655924, PMID 9655908, PMID 14562095, PMID 14562106, PMID 18407956